Pathway figure: Classical model of the endocytic pathway, exosome biogenesis and release
Paper: Exosomes in breast cancer – Mechanisms of Action and Clinical Potential. Tiantong Liu, et al. Mol Cancer Res. ;19(6):935-945. PMC8178200, F1

Caption: Exosome biogenesis occurs via the endosomal pathway. First, early endosomes are formed as a result of cell cytosis. During endosome maturation, the endosome membrane invaginates, giving rise to intraluminal vesicles (ILVs) which are packaged into multivesicular bodies or MVBs (also called late endosomes). The MVBs fuse with the plasma membrane and releases the ILVs, now termed exosomes, into the intracellular space. Alternatively, MVBs can fuse with lysosomes and are targeted for autophagy. The Rab family proteins play a critical role in the biogenesis of both multivesicular bodies and exosomes.
